# C1b-C2x:O2b+*-*+C2y:C2b-C2x; C2b-C2y:*-C2x:C1b+C2c-C1x+C1c; C2c-C1c:*-*:C1a+C1a+C2b-C1a+C1a+C2y
KEGG reaction class RC02587 (atom-type changes at the reaction centre, the different atoms and the matched atoms)

[Substrate-product pairs]
- trans,trans-Farnesyl diphosphate / Germacrene C

[Reactions]
- trans,trans-Farnesyl diphosphate <=> Germacrene C + Diphosphate (R09624)

[Pathways]
- Sesquiterpenoid and triterpenoid biosynthesis (rn00909)

[Orthologs]
- germacrene C synthase [EC:4.2.3.60] (K15802)
